# Prl3b1
Organism: Mus musculus
Protein name: Prolactin-3B1

Receptors in cell-cell communication lists:
- Prlr (Prolactin receptor): listed by Cain 2020, CellTalkDB; PMID 28245452